SIX1 (Homo sapiens): relations recorded in Comparative Toxicogenomics Database
This database curates links between chemicals and genes. Its gene-to-gene pairs are inferred by rule, often only because both genes are linked to the same chemical, so the cited papers may not show a direct effect.

SIX1 has its expression controlled by INS [PMID 28628672]; NOG [PMID 27188386]; PPARA [PMID 19710929].
SIX1 has its state changed by AQP7 [PMID 11972053, 32406909]; AQP9 [PMID 11972053, 19341753, 32406909]; AS3MT [PMID 28537708, 32406909]; CTSL [PMID 23968587, 32406909]; GSTO1 [PMID 16930657, 32406909]; PNP [PMID 12928150, 19248796, 32406909]; SLCO1B1 [PMID 16479312, 32406909].
SIX1 is affected by (-)-demecolcine [PMID 23649840]; 15-acetyldeoxynivalenol [PMID 23792671]; 3-isobutyl-1-methyl-7H-xanthine [PMID 28628672]; Copper [PMID 20971185]; N(alpha)-methyl-L-tryptophan [PMID 31054353]; Vincristine [PMID 23649840]; aflatoxin B1 [PMID 22100608, 27153756]; all-trans-retinoic acid [PMID 21934132]; amiodarone [PMID 19774075]; antimycin A [PMID 33512557]; arsenite(3-) [PMID 32406909]; benzo[a]pyrene [PMID 27901495, 32234424]; bisphenol F [PMID 28628672, 30951980, 33476716]; carbamazepine [PMID 25979313]; dexamethasone [PMID 28628672]; diallyl trisulfide [PMID 34995734]; dioxygen [PMID 24236059]; dorsomorphin [PMID 27188386]; indometacin [PMID 28628672]; lithium chloride [PMID 19101580]; mercury dibromide [PMID 26272509, 27188386]; methylmercury chloride [PMID 28001369]; p-chloromercuribenzoic acid [PMID 26272509, 27188386]; panobinostat [PMID 26272509, 27188386]; phenylmercury acetate [PMID 26272509, 27188386].
SIX1 is affected by pirinixic acid [PMID 19710929]; rotenone [PMID 33512557]; sodium arsenite [PMID 28589171]; temozolomide [PMID 31758290]; trichostatin A [PMID 24935251, 26272509, 27188386]; urethane [PMID 28818685]; valproic acid [PMID 19101580, 23179753, 24383497, 24896083, 24935251, 25979313 and 4 more]; vanadyl sulfate [PMID 16330358].
SIX1 is in a complex with G3BP1.